MNXR156426: Exchange of 2-Methoxyestradiol-17Beta

Reaction: 2-methoxy-17beta-estradiol (MNXM736913) [side 1] = 2-methoxy-17beta-estradiol (MNXM736913) [side 2]
Mass and charge balanced. Transport between compartments.
Compounds:
- 2-methoxy-17beta-estradiol (MNXM736913; chebi:28955), C19H26O3, charge 0, SMILES COC1=CC2=C(C=C1O)CC[C@@H]1[C@@H]2CC[C@]2(C)[C@@H](O)CC[C@@H]12

The same reaction in each source database:
- BiGG EX_C05302_e (Exchange of 2-Methoxyestradiol-17Beta): 2-Methoxyestradiol-17beta [model boundary] = 2-Methoxyestradiol-17beta [extracellular]
